Organism: Streptococcus pneumoniae serotype 4 (strain ATCC BAA-334 / TIGR4)

Sub-pathway: carbamoyl phosphate from L-arginine
Step 1 of 2: Arginine deiminase, gene arcA (SP_2148), UniProt Q97NA4, EC 3.5.3.6
  L-arginine + H2O = L-citrulline + NH4(+) [RHEA:19597]
  Location: Cytoplasm
  Evidence for the pathway: by sequence model
Step 2 of 2: Ornithine carbamoyltransferase, catabolic, gene arcB (SP_2150), UniProt P65607, EC 2.1.3.3
  carbamoyl phosphate + L-ornithine = L-citrulline + phosphate + H(+) [RHEA:19513]
  Location: Cytoplasm
  Function: Reversibly catalyzes the transfer of the carbamoyl group from carbamoyl phosphate (CP) to the N(epsilon) atom of ornithine (ORN) to produce L-citrulline.
  Evidence for the pathway: by sequence model

Pathway: L-arginine degradation via ADI pathway (amino-acid degradation) in Streptococcus pneumoniae serotype 4 (strain ATCC BAA-334 / TIGR4).
